(6Z,9Z,12Z)-octadecatrienoyl-CoA + 2 Fe(II)-[cytochrome b5] + O2 + 2 H(+) = (6Z,9Z,12Z,15Z)-octadecatetraenoyl-CoA + 2 Fe(III)-[cytochrome b5] + 2 H2O
Rhea reaction RHEA:42180

Left side:
- (6Z,9Z,12Z)-octadecatrienoyl-CoA [γ-linolenoyl-CoA(4−)]: CHEBI:57363; formula C39H60N7O17P3S, charge -4; SMILES CCCCC/C=C\C/C=C\C/C=C\CCCCC(=O)SCCNC(=O)CCNC(=O)[C@H](O)C(C)(C)COP(=O)([O-])OP(=O)([O-])OC[C@H]1O[C@@H](n2cnc3c(N)ncnc32)[C@H](O)[C@@H]1OP(=O)([O-])[O-]
- O2 [dioxygen]: CHEBI:15379; formula O2, charge 0; SMILES O=O
- 2 x Fe(II)-[cytochrome b5]: GENERIC:10438; reactive part Fe(2+) (CHEBI:29033)
- 2 x H(+) [hydron]: CHEBI:15378; formula H, charge 1; SMILES [H+]
Right side:
- (6Z,9Z,12Z,15Z)-octadecatetraenoyl-CoA [(6Z,9Z,12Z,15Z)-octadecatetraenoyl-CoA(4−)]: CHEBI:71489; formula C39H58N7O17P3S, charge -4; SMILES CC/C=C\C/C=C\C/C=C\C/C=C\CCCCC(=O)SCCNC(=O)CCNC(=O)[C@H](O)C(C)(C)COP(=O)([O-])OP(=O)([O-])OC[C@H]1O[C@@H](n2cnc3c(N)ncnc32)[C@H](O)[C@@H]1OP(=O)([O-])[O-]
- 2 x Fe(III)-[cytochrome b5]: GENERIC:10439; reactive part Fe(3+) (CHEBI:29034)
- 2 x H2O [water]: CHEBI:15377; formula H2O, charge 0; SMILES O
Reaction SMILES (left to right): CCCCC/C=C\C/C=C\C/C=C\CCCCC(=O)SCCNC(=O)CCNC(=O)[C@H](O)C(C)(C)COP(=O)([O-])OP(=O)([O-])OC[C@H]1O[C@@H](N2C=NC3=C2N=CN=C3N)[C@H](O)[C@@H]1OP(=O)([O-])[O-].[Fe+2].[Fe+2].O=O.[H+].[H+]>>CC/C=C\C/C=C\C/C=C\C/C=C\CCCCC(=O)SCCNC(=O)CCNC(=O)[C@H](O)C(C)(C)COP(=O)([O-])OP(=O)([O-])OC[C@H]1O[C@@H](N2C=NC3=C2N=CN=C3N)[C@H](O)[C@@H]1OP(=O)([O-])[O-].[Fe+3].[Fe+3].[H]O[H].[H]O[H]
Status: approved, chemically balanced.

Enzymes curated in Swiss-Prot (2 proteins, 1 organisms):
- Caenorhabditis elegans: fat-2, Delta(12) fatty acid desaturase fat-2 (G5EGA5; physiological direction left-to-right; experimental; PMID:22041902); fat-1, Omega-3 fatty acid desaturase fat-1 (Q9NEQ0; physiological direction left-to-right; experimental; PMID:22041902)

Literature: PMID:22041902
